2,4-dihydroxy-6-pentylbenzoic acid (cpd24738) in ModelSEED biochemistry

formula C12H15O4, charge -1, mass 224.0; SMILES CCCCCc1cc(O)cc(O)c1C(=O)[O-]; InChIKey SXFKFRRXJUJGSS-UHFFFAOYSA-M

Synonyms: 2,4-Dihydroxy-6-pentylbenzoate; 2,4-dihydroxy-6-pentylbenzoate; Olivetolic acid; allazetolcarboxylate; beta-resorcyclic acid; olivetolate; olivetolcarboxylic acid anion; olivetolic acid

KEGG C20417; MetaCyc CPD-7165; ChEBI 66950

Formed in:
- 2 H+ + 3 Malonyl-CoA + Hexanoyl-CoA => 4 CoA + 3 CO2 + 2,4-dihydroxy-6-pentylbenzoic acid (rxn24477, EC 2.3.1.-)
- Acetyl-CoA + 12 H+ + 5 Malonyl-CoA => 2 H2O + 6 CoA + 5 CO2 + 2,4-dihydroxy-6-pentylbenzoic acid (rxn24486)
- 3,5,7-Trioxododecanoyl-CoA => CoA + H+ + 2,4-dihydroxy-6-pentylbenzoic acid (rxn40123, EC 4.4.1.26)
Consumed in:
- Geranyldiphosphate + 2,4-dihydroxy-6-pentylbenzoic acid => PPi + CBGA (rxn24478, EC 2.5.1.-, 2.5.1.102)
- Neryl diphosphate + 2,4-dihydroxy-6-pentylbenzoic acid => PPi + CBNRA (rxn24485, EC 2.5.1.-)